Organism: Lactococcus lactis subsp. cremoris (strain MG1363)

Sub-pathway: CTP from cytidine
Step 1 of 3: Uridine kinase, gene udk (llmg_0762), UniProt A2RJB4, EC 2.7.1.48
  uridine + ATP = UMP + ADP + H(+) [RHEA:16825]
  cytidine + ATP = CMP + ADP + H(+) [RHEA:24674]
  Location: Cytoplasm
  Evidence for the pathway: by sequence model

Pathway: CTP biosynthesis via salvage pathway (pyrimidine metabolism) in Lactococcus lactis subsp. cremoris (strain MG1363).
